Organism: Lactococcus lactis subsp. cremoris (strain SK11)

Member: 2-succinyl-5-enolpyruvyl-6-hydroxy-3-cyclohexene-1-carboxylate synthase, gene menD (LACR_0773), UniProt Q030P1, EC 2.2.1.9
  isochorismate + 2-oxoglutarate + H(+) = 5-enolpyruvoyl-6-hydroxy-2-succinyl-cyclohex-3-ene-1-carboxylate + CO2 [RHEA:25593]
  Cofactors: Mg(2+), Mn(2+), thiamine diphosphate
  Function: Catalyzes the thiamine diphosphate-dependent decarboxylation of 2-oxoglutarate and the subsequent addition of the resulting succinic semialdehyde-thiamine pyrophosphate anion to isochorismate to yield 2-succinyl-5-enolpyruvyl-6-hydroxy-3-cyclohexene-1-carboxylate (SEPHCHC).
  Evidence for the pathway: by sequence model

Pathway: menaquinone biosynthesis (quinol/quinone metabolism) in Lactococcus lactis subsp. cremoris (strain SK11).
